Cops2 (MGI:MGI:1330276)
GO-CAM causal activity model. Organism: Mus musculus.

Annotated activities:
- Cops2 acts causally upstream of or within negative regulation of DNA-templated transcription [direct assay: PMID 15062575]
- Cops2 acts causally upstream of or within cell population proliferation (occurs in blastocyst; acts on population of trophectodermal cell) [mutant phenotype: PMID 12972599]
- Cops2 acts causally upstream of or within skeletal muscle cell differentiation [mutant phenotype: PMID 22147266]
- Cops2 acts causally upstream of or within inner cell mass cell proliferation [mutant phenotype: PMID 12972599]
- Cops2 has protein binding; input Gps1 [physical interaction: PMID 9707402]
- Cops2 has protein binding; input Cops3 [physical interaction: PMID 9707402]
- Cops2 has protein binding; input Cops4 [physical interaction: PMID 9707402]
- Cops2 has protein binding; input Cops6 [physical interaction: PMID 9707402]
- Cops2 has protein binding; input Cops5 [physical interaction: PMID 9707402]
- Cops2 has protein binding; input Cops8 [physical interaction: PMID 9707402]
- Cops2 has transcription corepressor activity [direct assay: PMID 15062575]
Other statements:
- Cops2 (located in nucleus) [direct assay: PMID 12606288]
- Cops2 (part of COP9 signalosome) [direct assay: PMID 9707402]